Organism: Haemophilus influenzae (strain PittGG)

Member: L-fucose mutarotase, gene fucU (CGSHiGG_07005), UniProt A5UHL6, EC 5.1.3.29
  alpha-L-fucose = beta-L-fucose [RHEA:25580]
  Location: Cytoplasm
  Evidence for the pathway: by sequence model

Pathway: L-fucose metabolism (carbohydrate metabolism) in Haemophilus influenzae (strain PittGG).
